Curated chemical-gene interactions, Comparative Toxicogenomics Database
Organism: Homo sapiens

The compound results in increased expression of mRNA:
- CYP11B1, CYP11B2, NOX4, NR3C1, NR3C2, PPARG, STAR (PMID 25617244)

The compound results in increased expression of protein:
- CYBB, CYP11B2, NOX1, NOX5, NR4A2, STAR (PMID 25617244)

The compound results in decreased phosphorylation of protein:
- CREB1 (PMID 25617244)

The compound results in increased phosphorylation of protein:
- STAT3 (PMID 25617244)

Interactions in context:
- Acetylcysteine inhibits the reaction [the compound results in increased expression of CYP11B1 mRNA] (PMID 25617244)
- Rotenone promotes the reaction [the compound results in increased expression of CYP11B1 mRNA] (PMID 25617244)
- Acetylcysteine inhibits the reaction [the compound results in increased expression of CYP11B2 mRNA] (PMID 25617244)
- NSC 74859 inhibits the reaction [the compound results in increased expression of CYP11B2 mRNA] (PMID 25617244)
- Acetylcysteine inhibits the reaction [the compound results in increased expression of NR3C1 mRNA] (PMID 25617244)
- Acetylcysteine inhibits the reaction [the compound results in increased expression of NR3C2 mRNA] (PMID 25617244)
- setanaxib inhibits the reaction [the compound results in increased expression of NR3C2 mRNA] (PMID 25617244)
- Acetylcysteine inhibits the reaction [the compound results in increased expression of STAR mRNA] (PMID 25617244)
- NSC 74859 inhibits the reaction [the compound results in increased expression of STAR mRNA] (PMID 25617244)

Effects on cell and tissue processes:
- the compound results in increased negative regulation of cortisol biosynthetic process, in Adipocytes, Cell Line (PMID 25617244)
- 2-acetylphenothiazine inhibits the reaction [the compound results in increased positive regulation of aldosterone biosynthetic process], in Adipocytes, Cell Line (PMID 25617244)
- Acetylcysteine inhibits the reaction [the compound results in increased positive regulation of aldosterone biosynthetic process], in Adipocytes, Cell Line (PMID 25617244)
- the compound results in increased positive regulation of aldosterone biosynthetic process, in Adipocytes, Cell Line (PMID 25617244)
- NSC 74859 inhibits the reaction [the compound results in increased positive regulation of aldosterone biosynthetic process], in Adipocytes, Cell Line (PMID 25617244)
- the compound results in increased positive regulation of hydrogen peroxide biosynthetic process, in Adipocytes, Cell Line (PMID 25617244)
- the compound results in increased positive regulation of superoxide anion generation, in Adipocytes, Cell Line (PMID 25617244)

Compound: dalcetrapib (MeSH C411602)
